Study on the electronic structure characteristics of different crystal faces of Co3O4 Catalyst
In Situ Elucidations of the Mechanism for Inert Molecular N2O Decomposition at Low Temperature Catalyzed by High‐Index Interfacial Exposed Co3O4
. Lei Pan, et al. Adv Sci (Weinh). 2026 May;13(28). PMC13185883, F7

Study on the electronic structure characteristics of different crystal faces of Co3O4 Catalyst. (a) The adsorption energies of N2O on Co3+ active sites at different facets of Co3O4. (b) The partial density of states (PDOS) of N2O adsorption on Co3+ active sites at different facets of Co3O4. (c) The Mulliken charge and charge density difference (CDD) of N2O adsorption on Co3+ active sites at different facets of Co3O4, the cyan area represents electron deficiency and the yellow area represents electron enrichment. (d) The reaction energy diagrams of different N2O decomposition on the (400–400) facet. (e) The Co─O bond lengths of Co3+‐O2− on the (400–400) facet at different structures. (f) The projected density of states (PDOS) and Mulliken charges of Co3+ and O* at different structures on the (400–400) facet. (g) The projected density of states (PDOS) and Mulliken charges of Co2+ and O* at different structures on the (110) facet. (h) The main reaction pathway network for N2O decomposition on the (400–400) facet
